Drug: Benzethonium chloride (JP18/USP/INN)
KEGG drug D01140
Also called: Hyamine (TN); Microklenz (TN); Neostelin green (TN)

## Properties
- Formula: C27H42NO2. Cl
- Exact mass: 447.2904
- Mol weight: 448.08

## Efficacy
- Anti-infective (topical), Pharmaceutic aid (preservative)

## Classification
- Anatomical Therapeutic Chemical (ATC) classification > D DERMATOLOGICALS > D08 ANTISEPTICS AND DISINFECTANTS > D08A ANTISEPTICS AND DISINFECTANTS > D08AJ Quaternary ammonium compounds > D08AJ08 Benzethonium chloride
- Anatomical Therapeutic Chemical (ATC) classification > R RESPIRATORY SYSTEM > R02 THROAT PREPARATIONS > R02A THROAT PREPARATIONS > R02AA Antiseptics > R02AA09 Benzethonium
- Therapeutic category of drugs in Japan > 2  Agents affecting individual organs > 26  Epidermides > 261  Antimicrobial agents > 2616  Medical soaps
- Therapeutic category of drugs in Japan > 2  Agents affecting individual organs > 27  Dental preparations > 279  Miscellaneous > 2790  Miscellaneous
- Therapeutic category of drugs in Japan > 7  Agents not mainly for therapeutic purpose > 73  Public health agents > 732  Germicides and disinfectants > 7324  Invert soaps
- Classification of Japanese OTC drugs > Agents for integumentary system > 54 Disinfectants (incl. special bandages)
- Risk category of Japanese OTC drugs > Third-class OTC drugs > Inorganic and organic chemicals > Benzethonium chloride
- Drugs listed in the Japanese Pharmacopoeia > Chemicals

## Comment
- Quaternary ammonium compound
- Same as: C12539
- Therapeutic category: 2616 2790 7324
- ATC code: D08AJ08 R02AA09
- Product: D01140<JP>

## Cross-references
- CAS: 121-54-0
- PubChem: 7848203
- ChEBI: 31264
- LigandBox: D01140
- NIKKAJI: J257.095E
